TNS1 (Homo sapiens): relations recorded in Comparative Toxicogenomics Database
Gene-to-gene relations here were derived automatically, often by joining two papers through a shared chemical. They need not mean that one gene acts on the other.

TNS1 has its expression controlled by NOG [PMID 27188386]; PPARG [PMID 16197558]; TGFB1 [PMID 30165855].
TNS1 is affected by 17beta-estradiol [PMID 20106945, 21632981, 30165855]; 2,2',4,4'-Tetrabromodiphenyl ether [PMID 31675489]; 2,3,7,8-tetrachlorodibenzodioxine [PMID 20702594, 22298810, 32109520]; 2,4,6-tribromophenol [PMID 31675489]; 2,4-dibromophenyl 2,4,6-tribromophenyl ether [PMID 31675489]; 3,3',5,5'-tetrabromobisphenol A [PMID 31675489]; 3-Nitrobenzanthrone [PMID 34036453]; 4,4'-sulfonyldiphenol [PMID 34186270]; 4-\{[(5,5,8,8-tetramethyl-5,6,7,8-tetrahydronaphthalen-2-yl)carbonyl]amino\}benzoic acid [PMID 16982809]; Arsenic [PMID 25304211]; Bisphenol B [PMID 34186270]; CGP 52608 [PMID 28238834]; FR900359 [PMID 37730182]; Licochalcone B [PMID 33647349]; N-methyl-4-phenylpyridinium [PMID 24810058]; O-methyleugenol [PMID 32234424]; Resveratrol [PMID 15735708]; Rosiglitazone [PMID 16982809]; S-(1,2-dichlorovinyl)-L-cysteine [PMID 33725128]; Vitamin E [PMID 19244175]; acrylamide [PMID 32763439]; aflatoxin B1 [PMID 21641981, 27153756, 30157460]; aristolochic acid A [PMID 33212167]; atrazine [PMID 22378314]; benzo[a]pyrene [PMID 19770486, 20106945, 21715664, 21871943, 22316170, 27901495 and 1 more].
TNS1 is affected by benzo[e]pyrene [PMID 30157460]; bisphenol A [PMID 21786754, 25181051, 29275510, 30816183, 30903817, 31675489 and 3 more]; bisphenol F [PMID 34186270]; butanal [PMID 26079696]; caffeine [PMID 35688186]; ciglitazone [PMID 16197558]; cisplatin [PMID 22023808, 27392435]; copper(II) sulfate [PMID 19549813]; cyclosporin A [PMID 19770486, 20106945]; decabromodiphenyl ether [PMID 31675489]; dioxygen [PMID 26516004]; dorsomorphin [PMID 27188386]; doxorubicin [PMID 29803840]; formaldehyde [PMID 27905399]; hexadecanoic acid [PMID 28073184]; leflunomide [PMID 28988120]; methapyrilene [PMID 30157460]; methyl methanesulfonate [PMID 23649840]; methylarsonous acid [PMID 24625837]; naphthoquinone [PMID 23811387]; nickel atom [PMID 25583101]; nickel dichloride [PMID 21455298]; nickel sulfate [PMID 22714537]; paracetamol [PMID 21420995, 29067470, 33387578]; perfluorooctanoic acid [PMID 26879310].
TNS1 is affected by potassium chromate [PMID 22714537]; quercetin [PMID 21632981]; sodium dichromate [PMID 17685462]; sunitinib [PMID 31533062]; trichostatin A [PMID 24935251]; triclosan [PMID 30510588]; valproic acid [PMID 23179753, 24383497, 26272509, 27188386, 29154799, 29427782].
TNS1 is in a complex with RORA.